Scheme of AA on the metabolism pathways of C
Inhibition of Respiration of Candida albicans by Small Molecules Increases Phagocytosis Efficacy by Macrophages. Shuna Cui, et al. mSphere. 2020 Mar-Apr;5(2):e00016-20. PMC7160677, F6

Scheme of AA on the metabolism pathways of C. albicans. Glucose penetrates the plasma membrane and is metabolized by glycolysis and converted into pyruvate and acetyl-CoA in the cytosol. Acetyl-CoA is involved in the biosynthesis of ergosterol and farnesol and fatty acids. Moreover, glucose is fed in the pentose phosphate pathway, and erythritol, arabitol, and acetate are synthesized. Also, pyruvate enters the mitochondrion and initiates the TCA cycle; alanine and aspartate are produced. Letters in yellow show downregulation, whereas letters in white show upregulation.
